2-(Hydroxymethyl)-3-(acetamidomethylene)succinate
KEGG compound C04690
Also called: 2-(Acetamidomethylene)-3-(hydroxymethyl)succinate

Properties:
Formula: C8H11NO6
Exact mass: 217.0586
Mol weight: 217.18

Reactions:
2-(Hydroxymethyl)-3-(acetamidomethylene)succinate + 2 H2O <=> Acetate + 2-(Hydroxymethyl)-4-oxobutanoate + Ammonia + CO2 (R04397, EC 3.5.1.66)
3-Hydroxy-4-hydroxymethyl-2-methylpyridine-5-carboxylate + Oxygen + NADPH + H+ <=> 2-(Hydroxymethyl)-3-(acetamidomethylene)succinate + NADP+ (R04570, EC 1.14.13.241)

Pathways:
Vitamin B6 metabolism (map00750)

Cross-references:
PubChem: 7270
ChEBI: 16216
NIKKAJI: J2.752.935F
